SWI/SNF complexes and dysregulated signalling pathways in liver fibrosis and hepatobiliary carcinogenesis
SWI/SNF Chromatin Remodelling Complex in Hepatic Physiology: Mechanistic Insights Into Development, Homeostasis and Pathogenesis. Rui Li, et al. J Cell Mol Med. 2026 Jan;30(2). PMC12830369, F4

Role of SWI/SNF complexes and dysregulated signalling pathways in liver fibrosis and hepatobiliary carcinogenesis. (A) TGF‐β activates HSCs via SMAD3/4 phosphorylation, driving fibrosis. (B) Chronic injury and Wnt signalling stabilises β‐catenin, BRG1 cooperates with β‐catenin to expand HPCs, inducing cholangiocarcinoma phenotypes. (C) ARID1A‐KO amplifies IL‐6/STAT3 and TNF‐α/NF‐κB signalling, promoting tumour initiation. BRG1 enhances survival via mPTP inhibition and metabolic adaptation. BAF60a and BRG1 regulate the mTOR signalling pathway to promote Cyclin C1 and Cyclin D1 protein expression. MPTP, mitochondrial permeability transition pore; P, phosphorylation; SARA, SMAD anchor for receptor activation; TCF/LEF, T‐cell factor/lymphoid enhancer factor; TFs, transcription factors; Ub, ubiquitination. Red arrows denote upregulation

Text mining of the figure suggests these Homo sapiens genes: SMAD3, GSK3B, CTNNB1, APC, CD44, CD24, ARID1A, STAT3, MTOR, PSD, XIAP, CXCL2, ALDH1A1, CCND1, E2F1, TOMM40
Text mining of the figure suggests these Mus musculus genes: Smad3, Gsk3b, Smad4, Ctnnb1, Apc, Cd44, hpc, Arid1a, Stat3, Mtor, Psd, Xiap, Cxcl2, Aldh1a1, Ccnd1, Ty, E2f1, Smad6, Tomm40, am
